A biosynthetic gene cluster
Organism: Pseudonocardia sp. ICBG1293 (NCBI taxon 2844382)
Biosynthetic class: NRPS, Type I
Locus: JAHLEL010000047.1, positions 400893-429007
Annotation: completeness unknown, quality questionable, entry retired (Missing gene annotations).

References: PMID 33655067, doi:10.1021/acscentsci.0c00978

This cluster makes attinimicin (MIBiG BGC0002684).

Compounds
attinimicin